Kinase: PKN1 (protein kinase N1)
Species: Homo sapiens
Database: PhosphoSitePlus kinase-substrate dataset
Notation: residue and position, then seven residues on each side, with modifiable residues in lower case

Substrates (8):
- H3C1 (H3 clustered histone 1): T11 kQtArkstGGkAPrk in Histone (in vivo and in vitro)
- HDAC5 (histone deacetylase 5): T292 KDGtVIstFKKRAVE (in vitro)
- HDAC9 (histone deacetylase 9): S253 KDGNVVTsFKKRMFE (in vitro)
- MEFV (MEFV innate immunity regulator, pyrin): S208 VRLRRNAssAGRLQG (in vivo and in vitro); S242 SGKMRPRsLEVTIST (in vivo and in vitro)
- PKN1 (protein kinase N1): T774 GyGDRtstFCGtPEF in Pkinase (in vitro)
- EGFR (epidermal growth factor receptor): T678 RHIVRKRtLRRLLQE (in vivo and in vitro)
- MAPT (microtubule associated protein tau): S352 DFKDrVQskIGsLDN in Tubulin-binding (in vitro); S320 VDLskVTskCGsLGN in Tubulin-binding (in vivo and in vitro); S258 PDLkNVKskIGstEN in Tubulin-binding (in vitro); S214 GsRsRtPsLPtPPtR (in vitro)
- CLIP1 (CAP-Gly domain containing linker protein 1): S312 AsLKRsPsAssLsSM (in vitro)
